Glycolysis / Gluconeogenesis in an organism that the file does not name
Subsystem of OptFlux repository model iCyc792, a genome-scale metabolic model of an organism that the file does not name. It holds 20 reactions and 26 genes.
The model file names no subsystems; reactions are grouped by the subsystem or pathway that their identifiers have in BiGG, VMH, KEGG or MetaCyc, so a group may be only a fragment of its pathway.

- ATP + D-fructose-6-phosphate => H+ + ADP + D-fructose-1,6-bisphosphate in the cytosol. phosphofructokinase (EC 2.7.1.11), encoded by PCC7424_1263 or PCC7424_2934.
- 2-Phospho-D-glycerate <=> H2O + Phosphoenolpyruvate in the cytosol. 2-Phospho-D-glycerate hydro-lyase (EC 4.2.1.11), encoded by PCC7424_4022.
- H+ + ADP + Phosphoenolpyruvate => Pyruvate + ATP in the cytosol. ATP:pyruvate O2-phosphotransferase (EC 2.7.1.40), encoded by PCC7424_2354 or PCC7424_3440.
- CO2 + 2-Hydroxyethyl-ThPP <=> Pyruvate + H+ + TPP in the cytosol. pyruvate:thiamin diphosphate acetaldehydetransferase (EC 1.2.4.1), encoded by PCC7424_0585 and PCC7424_1029.
- NAD + L-Lactate <=> NADH + Pyruvate + H+ in the cytosol. (S)-Lactate:NAD+ oxidoreductase (EC 1.1.1.27), encoded by PCC7424_3778.
- NADP + Ethanol <=> H+ + NADPH + Acetaldehyde in the cytosol. Ethanol:NADP+ oxidoreductase (EC 1.1.1.2), encoded by PCC7424_5710 or PCC7424_3972.
- H2O + NAD + Acetaldehyde => NADH + 2 H+ + Acetate in the cytosol. Acetaldehyde:NAD+ oxidoreductase (EC 1.2.1.3), encoded by PCC7424_0165 or PCC7424_3759.
- ATP + Acetate + CoA => PPi + AMP + Acetyl-CoA in the cytosol. Acetate:CoA ligase (AMP-forming) (EC 6.2.1.1), encoded by PCC7424_3203.
- Acetyl-CoA + Dihydrolipoamide <=> CoA + S-Acetyldihydrolipoamide in the cytosol. acetyl-CoA:enzyme N6-(dihydrolipoyl)lysine S-acetyltransferase (EC 2.3.1.12), encoded by PCC7424_0443.
- H2O + NADP + Acetaldehyde => 2 H+ + NADPH + Acetate in the cytosol. Acetaldehyde:NADP+ oxidoreductase (EC 1.2.1.4), encoded by PCC7424_0165 or PCC7424_3759.
- 2-Phospho-D-glycerate <=> 3-Phosphoglycerate in the cytosol. 2-Phospho-D-glycerate 2,3-phosphomutase (EC 5.4.2.1), encoded by PCC7424_2353 or PCC7424_2210 or PCC7424_1967.
- ATP + 3-Phosphoglycerate <=> ADP + 1,3-Bisphospho-D-glycerate in the cytosol. ATP:3-phospho-D-glycerate 1-phosphotransferase (EC 2.7.2.3), encoded by PCC7424_1584.
- NADH + H+ + 1,3-Bisphospho-D-glycerate => NAD + Phosphate + Glyceraldehyde3-phosphate in the cytosol. D-Glyceraldehyde-3-phosphate:NAD+ oxidoreductase(phosphorylating) (EC 1.2.1.12), encoded by PCC7424_3783.
- Glyceraldehyde3-phosphate <=> Glycerone-phosphate in the cytosol. D-Glyceraldehyde-3-phosphate ketol-isomerase (EC 5.3.1.1), encoded by PCC7424_4008.
- H+ + NADPH + 1,3-Bisphospho-D-glycerate => Phosphate + NADP + Glyceraldehyde3-phosphate in the cytosol. D-Glyceraldehyde-3-phosphate:NADP+ oxidoreductase(phosphorylating) (EC 1.2.1.13), encoded by PCC7424_3783.
- Oxaloacetate + ATP => ADP + CO2 + Phosphoenolpyruvate in the cytosol. ATP:oxaloacetate carboxy-lyase (transphosphorylating) (EC 4.1.1.49), encoded by PCC7424_2776.
- Lipoamide + 2-Hydroxyethyl-ThPP => TPP + S-Acetyldihydrolipoamide in the cytosol. 2-(alpha-Hydroxyethyl)thiamine diphosphate:lipoamide (EC 1.2.4.1), encoded by PCC7424_0585 and PCC7424_1029.
- 5 Phosphate + Glycogen => H2O + 5 Glucose-1-phosphate in the cytosol. glycogen phosphorylase (EC 2.4.1.1), encoded by PCC7424_0192 or PCC7424_5031.
- Glucose-1-phosphate <=> D-glucose-6-phosphate in the cytosol. alpha-D-Glucose 1-phosphate 1,6-phosphomutase (EC 5.4.2.2), encoded by PCC7424_4132.
- Ethanol + Pyrroloquinoline-quinone => Acetaldehyde + PQQH2 in the cytosol. alcohol dehydrogenase, forward rxn (ethanol -> acetaldehyde) (EC 1.1.1.1), encoded by (PCC7424_3674) and (PCC7424_5216).